MNXR206351: reaction in the MetaNetX namespace

Reaction: L-leucine + L-tryptophan + L-phenylalanine = Phenylalanyl-Tryptophanyl-Leucine + 2 H2O
Mass and charge balanced.
Compounds:
- L-leucine (MNXM1106761; chebi:57427), C6H13NO2, charge 0, SMILES CC(C)C[C@H]([NH3+])C(=O)[O-]
- L-tryptophan (MNXM741553; chebi:57912), C11H12N2O2, charge 0, SMILES [NH3+][C@@H](CC1=CNC2=C1C=CC=C2)C(=O)[O-]
- L-phenylalanine (MNXM741664; chebi:58095), C9H11NO2, charge 0, SMILES [NH3+][C@@H](CC1=CC=CC=C1)C(=O)[O-]
- Phenylalanyl-Tryptophanyl-Leucine (MNXM1560724; vmhM:phetrpleu), C26H32N4O4, charge 0, SMILES CC(C)CC(N=C(O)C(CC1=CNC2=CC=CC=C12)N=C(O)C(N)CC1=CC=CC=C1)C(=O)O
- H2O (WATER; mnx:WATER), H2O, charge 0, SMILES [H]O[H]

The same reaction in each source database:
- VMH PHETRPLEUr: 2 Water + Phenylalanyl-Tryptophanyl-Leucine => L-leucine + L-tryptophan + L-phenylalanine
